# Lactose (JP18)
KEGG drug D03226
Also called: Lactose monohydrate (NF); Lactose (TN)

[Properties]
* Formula: C12H22O11. H2O
* Exact mass: 360.1268
* Mol weight: 360.31

[Efficacy]
* Pharmaceutic aid (tablet and capsule diluent)

[Classification]
* Therapeutic category of drugs in Japan > 7  Agents not mainly for therapeutic purpose > 71  Dispensing medicines > 711  Excipients > 7111  Lactoses
* Drugs listed in the Japanese Pharmacopoeia > Chemicals

[Comment]
* Therapeutic category: 7111
* Product: D03226<JP>

[Cross-references]
* CAS: 64044-51-5
* PubChem: 17397379
* ChEBI: 189432
* LigandBox: D03226
* NIKKAJI: J1.436.589C
